1 reaction in ModelSEED biochemistry, ordered through shared intermediates.

1. rxn00257 | acetyl-CoA:oxaloacetate C-acetyltransferase [(pro-S)-carboxymethyl-forming, ADP-phosphorylating] | ATP + CoA + Citrate <=> ADP + Phosphate + Acetyl-CoA + Oxaloacetate | EC 2.3.3.8; dG'0 -0.1 +/- 0.0 kcal/mol (openTECR)

Name of this MetaCyc pathway: acetyl-CoA biosynthesis III (from citrate)
Classes: Acetyl-CoA Biosynthesis; Reductive TCA Cycles; Autotrophic CO2 Fixation; CO2 Fixation; C1 Compound Utilization and Assimilation; Generation of Precursor Metabolite and Energy; Degradation/Utilization/Assimilation
Contained in: superpathway of acetyl-CoA biosynthesis; reductive TCA cycle I